Relations of Homo sapiens ITK in Comparative Toxicogenomics Database, through Pathway Commons

ITK is affected by aristolochic acid A [PMID 33212167]; benzo[a]pyrene [PMID 21839799, 22316170, 26314263, 27901495]; bisphenol A [PMID 26364221, 33476716]; cobalt dichloride [PMID 26314263]; disodium selenite [PMID 18175754]; diuron [PMID 35967413]; hydroxychloroquine [PMID 28863153]; methotrexate [PMID 28863153]; nickel atom [PMID 25583101]; ochratoxin A [PMID 26314263]; sulfasalazine [PMID 28863153]; temozolomide [PMID 31758290]; testosterone [PMID 33359661]; triclosan [PMID 30510588]; valproic acid [PMID 29154799].